(S)-2-(Hydroxymethyl)glutarate
KEGG compound C16390

[Properties]
  Formula: C6H10O5
  Exact mass: 162.0528
  Mol weight: 162.14

[Reactions]
  2-Formylglutarate + NADH + H+ <=> (S)-2-(Hydroxymethyl)glutarate + NAD+ (R07985, EC 1.1.1.291)
  (S)-2-(Hydroxymethyl)glutarate <=> 2-Methyleneglutarate + H2O (R07986)

[Pathways]
  Nicotinate and nicotinamide metabolism (map00760)
  Microbial metabolism in diverse environments (map01120)

[Cross-references]
  PubChem: 47205688
  ChEBI: 49076 49077
  J-GLOBAL: J2.802.556D
